Relations of Homo sapiens SMURF2P1 in Comparative Toxicogenomics Database, through Pathway Commons

SMURF2P1 is affected by aristolochic acid A [PMID 33212167].